ZNF785: pathway-derived functional interactions
Reactome functional interaction network. Organism: Homo sapiens.

- ZNF785 is acted on by [expression control] E2F6, MAX, YY1.